Reaction: 12-oxo-(9Z)-dodecenoate (MNXM114262) + O2 (MNXM735438) = 9-hydroperoxytraumatin (MNXM1559860)
Mass and charge balanced.

The same reaction in each source database:
- MetaCyc: dioxygen + (9Z)-traumatin => 9-hydroperoxytraumatin

Names: linoleate 13S-lipoxygenase
EC numbers: 1.13.11.12 (linoleate 13S-lipoxygenase)
Source identifiers: MetaCyc RXN-23334
MetaNetX MNXR199982
